Reaction: H+ + NADPH + O2 + Phenacetin <-> H2O + Ethanol + NADP+ + Acetaminophen (SABIO-RK)

Homo sapiens: unspecific monooxygenase (EC 1.14.14.1), CYP1A2 (P05177). Source: Functional characterization of four allelic variants of human cytochrome P450 1A2 (PMID 14725854).
  Phenacetin + O2 + H+ + NADPH => Acetaminophen + Ethanol + NADP+ + H2O; recombinant; pH 7.4, 37 °C; kcat/Km(Phenacetin) 966.7 M^-1 s^-1, concentration(unknown compound) 1e-07 M, kcat 0.025 ± 0.001667 s^-1, Km(Phenacetin) 2.5e-05 ± 6e-06 M
  Phenacetin + NADPH + H+ + O2 => H2O + Ethanol + NADP+ + Acetaminophen
  H+ + NADPH + O2 + Phenacetin => Ethanol + H2O + Acetaminophen + NADP+
  Phenacetin + H+ + O2 + NADPH => H2O + NADP+ + Ethanol + Acetaminophen
Homo sapiens: unspecific monooxygenase (EC 1.14.14.1), CYP1A2 (P05177). Source: Key residues controlling phenacetin metabolism by human cytochrome P450 2A enzymes (PMID 18779312).
  H+ + Phenacetin + O2 + NADPH => Ethanol + Acetaminophen + H2O + NADP+; recombinant; pH 7.4, 37 °C; concentration(NADPH) 0.001 M, kcat 0.1613 ± 0.004167 s^-1, concentration(Phenacetin) 0 to 0.00025 M, kcat/Km(Phenacetin) 6000 M^-1 s^-1, Km(Phenacetin) 2.73e-05 ± 2.2e-06 M
Homo sapiens: unspecific monooxygenase (EC 1.14.14.1), CYP2A6 (P11509). Source: Key residues controlling phenacetin metabolism by human cytochrome P450 2A enzymes (PMID 18779312).
  Phenacetin + O2 + H+ + NADPH => NADP+ + Acetaminophen + H2O + Ethanol
  NADPH + H+ + O2 + Phenacetin => Ethanol + Acetaminophen + H2O + NADP+
  H+ + O2 + NADPH + Phenacetin => NADP+ + H2O + Ethanol + Acetaminophen
  O2 + H+ + Phenacetin + NADPH => Acetaminophen + H2O + NADP+ + Ethanol
  Phenacetin + NADPH + H+ + O2 => NADP+ + H2O + Acetaminophen + Ethanol
  H+ + O2 + NADPH + Phenacetin => H2O + Ethanol + NADP+ + Acetaminophen
  values for wildtype CYP1A2, pH 7.4, 37.0 °C: Km(Phenacetin) 2.73e-05 M, kcat(Phenacetin) 0.1613 s^-1, kcat/Km(Phenacetin) 6000 M^-1 s^-1
  values for wildtype CYP2A13, pH 7.4, 37.0 °C: Km(Phenacetin) 1.07e-05 M, kcat(Phenacetin) 0.06367 s^-1, kcat/Km(Phenacetin) 6000 M^-1 s^-1
  values for mutant CYP2A13 A117V, pH 7.4, 37.0 °C: Km(Phenacetin) 4.78e-05 M, kcat(Phenacetin) 0.49 s^-1, kcat/Km(Phenacetin) 1.033e+04 M^-1 s^-1
  values for mutant CYP2A13 A213S, pH 7.4, 37.0 °C: Km(Phenacetin) 2.06e-05 M, kcat(Phenacetin) 0.03567 s^-1, kcat/Km(Phenacetin) 1667 M^-1 s^-1
  values for mutant CYP2A13 M365V, pH 7.4, 37.0 °C: Km(Phenacetin) 2.04e-05 M, kcat(Phenacetin) 0.0155 s^-1, kcat/Km(Phenacetin) 833.3 M^-1 s^-1
  values for mutant CYP2A13 L366I, pH 7.4, 37.0 °C: Km(Phenacetin) 3.63e-05 M, kcat(Phenacetin) 0.2283 s^-1, kcat/Km(Phenacetin) 6333 M^-1 s^-1
  values for mutant CYP2A13 H372R, pH 7.4, 37.0 °C: Km(Phenacetin) 4.8e-06 M, kcat(Phenacetin) 0.03183 s^-1, kcat/Km(Phenacetin) 6667 M^-1 s^-1
  values for mutant CYP2A6 I208S/I300F/G301A, pH 7.4, 37.0 °C: Km(Phenacetin) 3.89e-05 M, kcat(Phenacetin) 0.01633 s^-1, kcat/Km(Phenacetin) 500 M^-1 s^-1
  values for mutant CYP2A6 I300F/G301A/S369G, pH 7.4, 37.0 °C: Km(Phenacetin) 4.9e-06 M, kcat(Phenacetin) 0.01483 s^-1, kcat/Km(Phenacetin) 3000 M^-1 s^-1
  values for mutant CYP2A6 I208S/I300F/G301A/G369S, pH 7.4, 37.0 °C: Km(Phenacetin) 1.03e-05 M, kcat(Phenacetin) 0.048 s^-1, kcat/Km(Phenacetin) 4667 M^-1 s^-1
Homo sapiens: unspecific monooxygenase (EC 1.14.14.1), CYP2A13 (Q16696). Source: Key residues controlling phenacetin metabolism by human cytochrome P450 2A enzymes (PMID 18779312).
  NADPH + H+ + Phenacetin + O2 => Acetaminophen + NADP+ + Ethanol + H2O; recombinant; pH 7.4, 37 °C; concentration(Phenacetin) 0 to 0.00025 M, Km(Phenacetin) 1.07e-05 ± 2e-06 M, kcat/Km(Phenacetin) 6000 M^-1 s^-1, Kd(Phenacetin) 3.4e-05 M, concentration(NADPH) 0.001 M, kcat 0.06367 ± 0.002333 s^-1
  O2 + NADPH + Phenacetin + H+ => NADP+ + Acetaminophen + Ethanol + H2O
  Phenacetin + H+ + NADPH + O2 => Ethanol + NADP+ + Acetaminophen + H2O
  H+ + Phenacetin + NADPH + O2 => NADP+ + H2O + Acetaminophen + Ethanol
  Phenacetin + O2 + NADPH + H+ => Acetaminophen + H2O + NADP+ + Ethanol
  Phenacetin + NADPH + H+ + O2 => Ethanol + H2O + Acetaminophen + NADP+
  NADPH + Phenacetin + H+ + O2 => Acetaminophen + NADP+ + Ethanol + H2O
  Phenacetin + O2 + H+ + NADPH => Acetaminophen + Ethanol + NADP+ + H2O
  H+ + Phenacetin + O2 + NADPH => Acetaminophen + NADP+ + Ethanol + H2O
Homo sapiens: cholesterol 24-hydroxylase (EC 1.14.14.25), CYP46A1 (Q9Y6A2). Source: Broad substrate specificity of human cytochrome P450 46A1 which initiates cholesterol degradation in the brain (PMID 14640697).
  H+ + Phenacetin + O2 + NADPH => Ethanol + H2O + NADP+ + Acetaminophen; tissue brain; rate law Michaelis-Menten; recombinant; pH 7.2, 37 °C; concentration(NADPH) 0.001 M, concentration(unknown compound) 5e-07 M, concentration(Phenacetin) 5e-05 M, kcat 0.0009667 mol s^-1 mol^-1